Nogalavinone (cpd19894) in ModelSEED biochemistry

formula C21H18O8, charge 0, mass 398.0; SMILES COC(=O)[C@@H]1c2cc3c(c(O)c2[C@@H](O)C[C@]1(C)O)C(=O)c1c(O)cccc1C3=O; InChIKey WCKNDRCJQZCZLO-SAZGQGMLSA-N

Synonyms: Nogalamycinone

KEGG C18631

Formed in:
- NADPH + H+ + Nogalaviketone <=> NADP + Nogalavinone (rxn16170, EC 1.1.1.-)
Consumed in:
- Nogalavinone => 1-OH-Nogalamycinone (rxn16171)